N(1),N(5),N(10)-tris[(E)-feruloyl]spermidine + 3 reduced [NADPH--hemoprotein reductase] + 3 O2 = N(1),N(5),N(10)-tris[(E)-5-hydroxyferuloyl]spermidine + 3 oxidized [NADPH--hemoprotein reductase] + 3 H2O + 3 H(+)
Rhea reaction RHEA:82279

Left side:
- N(1),N(5),N(10)-tris[(E)-feruloyl]spermidine [N1,N5,N10-tris-(E)-feruloyl spermidine]: CHEBI:232326; formula C37H43N3O9, charge 0; SMILES COc1cc(/C=C/C(=O)NCCCCN(CCCNC(=O)/C=C/c2ccc(O)c(OC)c2)C(=O)/C=C/c2ccc(O)c(OC)c2)ccc1O
- 3 x reduced [NADPH--hemoprotein reductase]: GENERIC:11964; reactive part FMNH2 (CHEBI:57618)
- 3 x O2 [dioxygen]: CHEBI:15379; formula O2, charge 0; SMILES O=O
Right side:
- N(1),N(5),N(10)-tris[(E)-5-hydroxyferuloyl]spermidine [N1,N5,N10-tri-((E)-5-hydroxyferuloyl)-spermidine]: CHEBI:232335; formula C37H43N3O12, charge 0; SMILES COc1cc(/C=C/C(=O)NCCCCN(CCCNC(=O)/C=C/c2cc(O)c(O)c(OC)c2)C(=O)/C=C/c2cc(O)c(O)c(OC)c2)cc(O)c1O
- 3 x oxidized [NADPH--hemoprotein reductase]: GENERIC:11965; reactive part FMN (CHEBI:58210)
- 3 x H2O [water]: CHEBI:15377; formula H2O, charge 0; SMILES O
- 3 x H(+) [hydron]: CHEBI:15378; formula H, charge 1; SMILES [H+]
Reaction SMILES (left to right): COC1=CC(/C=C/C(=O)NCCCN(CCCCNC(=O)/C=C/C2=CC(OC)=C(O)C=C2)C(=O)/C=C/C2=CC(OC)=C(O)C=C2)=CC=C1O.CC1=C(C)C=C2C(=C1)NC1=C(NC(=O)NC1=O)N2C[C@H](O)[C@H](O)[C@H](O)COP(=O)([O-])[O-].CC1=C(C)C=C2C(=C1)NC1=C(NC(=O)NC1=O)N2C[C@H](O)[C@H](O)[C@H](O)COP(=O)([O-])[O-].CC1=C(C)C=C2C(=C1)NC1=C(NC(=O)NC1=O)N2C[C@H](O)[C@H](O)[C@H](O)COP(=O)([O-])[O-].O=O.O=O.O=O>>COC1=CC(/C=C/C(=O)NCCCN(CCCCNC(=O)/C=C/C2=CC(OC)=C(O)C(O)=C2)C(=O)/C=C/C2=CC(OC)=C(O)C(O)=C2)=CC(O)=C1O.CC1=C(C)C=C2C(=C1)/N=C1/C(=O)[N-]C(=O)N=C1N2C[C@H](O)[C@H](O)[C@H](O)COP(=O)([O-])[O-].CC1=C(C)C=C2C(=C1)/N=C1/C(=O)[N-]C(=O)N=C1N2C[C@H](O)[C@H](O)[C@H](O)COP(=O)([O-])[O-].CC1=C(C)C=C2C(=C1)/N=C1/C(=O)[N-]C(=O)N=C1N2C[C@H](O)[C@H](O)[C@H](O)COP(=O)([O-])[O-].[H]O[H].[H]O[H].[H]O[H].[H+].[H+].[H+]
Status: approved, chemically balanced.
Cross-references: MetaCyc RXN-11262; KEGG R08986

Literature: PMID:19779199
